A human disease entry

## Pathogens
Dematiaceous fungi

This disease is Phaeohyphomycosis.
KEGG disease H02386
Category: Fungal infectious disease

Phaeohyphomycosis is an infectious disease caused by many species of dematiaceous fungi. It is associated with a wide range of inflammatory responses. Over 100 species and 60 genera of dematiaceous fungi have been confirmed as agents of phaeohyphomycosis. They are commonly found in the soil and are generally distributed worldwide. Exposure is thought to be from inhalation or minor trauma.

## Classification
Human diseases in ICD-11 classification > 01 Certain infectious or parasitic diseases > Mycoses > 1F2F  Phaeohyphomycosis
Genome-based classification of infectious diseases > Fungal infections (mycosis) > Infections caused by ascomycetes

## Cross-references
ICD-11: 1F2F
MeSH: D060446

## References
Garnica M et al. Difficult mycoses of the skin: advances in the epidemiology and management of eumycetoma, phaeohyphomycosis and chromoblastomycosis. Curr Opin Infect Dis 22:559-63 (2009) doi:10.1097/QCO.0b013e328332bbc5
Revankar SG. Dematiaceous fungi. Semin Respir Crit Care Med 25:183-9 (2004) doi:10.1055/s-2004-824902
Revankar SG et al. Disseminated phaeohyphomycosis: review of an emerging mycosis. Clin Infect Dis 34:467-76 (2002) doi:10.1086/338636
